Large1 mouse PMID:12140558
GO-CAM causal activity model. Organism: Mus musculus.
Gene products: Large1

Activities:
1. activity of Large1 [PMID 12140558]
   occurs in: cerebral cortex [PMID 12140558]
   is causally upstream of or within neuron migration [PMID 12140558]
2. activity of Large1 [PMID 12140558]
   occurs in: cerebellum [PMID 12140558]
   is causally upstream of or within neuron migration [PMID 12140558]
3. activity of Large1 [PMID 12140558]
   occurs in: hippocampus [PMID 12140558]
   is causally upstream of or within neuron migration [PMID 12140558]
4. activity of Large1 [PMID 12140558]
   is causally upstream of or within glycoprotein metabolic process [PMID 12140558]
5. activity of Large1 [PMID 12140558]
   is causally upstream of or within post-translational protein modification [PMID 12140558]
6. activity of Large1 [PMID 12140558]
   is causally upstream of or within basement membrane organization [PMID 12140558]
7. activity of Large1 [PMID 12140558]
   is causally upstream of or within regulation of protein binding [PMID 12140558]